Automatic matches of the figure's words to Homo sapiens gene names (unchecked): ITGB1, PTK2, COMP, VEGFA, MTOR, GNG4, GART, GSK3B, PIK3CG

Caption: a PPI network of candidate genes; b Subnetwork of PPI for main nodes extracted according to degree and betweenness being higher than average; c Pathway crosstalk analysis of hub genes. The thickness of lines between nodes are represented by the average value of Jaccard coefficient (JC) and overlapping coefficient (OC); d Subnetwork of pathway crosstalk extracted by MCODE; e Comprehensive gene-pathway network constructed by mapping the hub genes to the subnetwork. The arrow direction between gene and pathway is determined by KEGG. Red circle: genes; green square: pathway. f Subnetwork of gene-pathway collected according to the criteria that node’s degree > average
Paper: The role of miR-106p-5p in cervical cancer: from expression to molecular mechanism. Yuexiong Yi, et al. Cell Death Discov. 2018;4:94. PMC6148547, F6
Pathway figure: MiR-106p-5p in cervical cancer: from expression to molecular mechanism
